Gap junction trafficking

Organism: Homo sapiens
Source: Reactome R-HSA-190828

Gap junctions are intercellular communication channels formed from Cx (connexin) protein subunits (see Segretain and Falk 2004 and Evans et al. 2006 for comprehensive reviews). Connexins are transported to the plasma membrane after oligomerizing into hexameric assemblies called hemichannels (CxHcs) or connexons. Connexons dock head-to-head in the extracellular space with opposing hexameric channels located in the plasma membranes of neighbouring cells. The double membrane channel or gap junction generated directly links the cytoplasms of interacting cells and facilitates the integration and co-ordination of cellular signalling, metabolism, secretion and contraction. In addition to their role in intercellular communication, connexon hemichannels coordinate the release of ATP, glutamate, NAD+ and prostaglandin E2 from the cells. CxHcs open in response to various types of external changes, including mechanical, shear, ionic and ischaemic stress.
The trafficking of gap junctions involves (1) synthesis of connexin polypeptides at endoplasmic reticulum membranes, (2) oligomerization into homomeric- and heteromeric gap junction connexons (hemi-channels), (3) passage through the Golgi stacks, (4) intracellular storage within Trans Golgi membranes, (5) trafficking along microtubules, (6) insertion of connexons into the plasma membrane, (7) lateral diffusion of connexons in the plasma membrane, (8) aggregation of individual gap junction channels into plaques, (9) stabilization of peripheral microtubule plus-ends by binding to Cx43-based gap junctions, (10) internalization of the channel plaque leading to cytoplasmic annular junctions, and (11) complete degradation via lysosomal and proteasomal pathways (see Segretain and Falk 2004). Aspects of gap assembly are described here.
PMID: 16761954, 15033576, 8522583

Parent pathway: Gap junction trafficking and regulation
Child pathways:
- Gap junction assembly (followed by: Gap junction degradation)
- Gap junction degradation

Participating genes (sub-pathways included) (28): AP2M1, CLTA, CLTB, CLTC, CLTCL1, DAB2, DNM1, DNM2, GJA1, GJA10, GJA3, GJA4, GJA5, GJA8, GJA9, GJB1, GJB2, GJB3, GJB4, GJB5, GJB6, GJB7, GJC1, GJC2, GJD2, GJD3, GJD4, MYO6